Tosylate (cpd04078) in ModelSEED biochemistry

formula C7H7O3S, charge -1, mass 171.0; SMILES Cc1ccc(S(=O)(=O)[O-])cc1; InChIKey JOXIMZWYDAKGHI-UHFFFAOYSA-M

Synonyms: 4-methylbenzenesulfonate; 4-methylbenzenesulfonic acid, ion(1-); 4-toluene sulfonate; 4-toluenesulfonate; 4-toluenesulphonate; Toluene-4-sulfonate; p-toluene sulfonate; p-toluenesulfonate

KEGG C06677; MetaCyc 4-TOLUENESULFONATE; ChEBI 27023

Consumed in:
- NADH + O2 + H+ + Tosylate => H2O + NAD + 4-Sulfobenzyl alcohol (rxn03593, EC 1.14.13.-, 1.14.99.-)
- NADH + O2 + H+ + Tosylate => NAD + Sulfite + 4-Methylcatechol (rxn03606, EC 1.14.12.-)
- O2 + 4 H+ + 2 Tosylate => 2 Sulfite + 2 p-Cresol (rxn07478, EC 1.14.13.-)
- O2 + H+ + Tosylate => Sulfate + p-Cresol (rxn39849)